Reaction: adenosine (MNXM1105760) + 2 O2 (MNXM735438) + H2O (WATER) = H(+) (MNXM1) + 9-riburonosyladenine (MNXM2096) + 2 H2O2 (MNXM732620)
Mass and charge balanced.
Compounds:
- adenosine (MNXM1105760; chebi:16335), C10H13N5O4, charge 0, SMILES NC1=NC=NC2=C1N=CN2[C@@H]1O[C@H](CO)[C@@H](O)[C@H]1O
- O2 (MNXM735438; chebi:15379), O2, charge 0, SMILES O=O
- H2O (WATER; mnx:WATER), H2O, charge 0, SMILES [H]O[H]
- H(+) (MNXM1; mnx:PROTON), H, charge 1, SMILES [H+]
- 9-riburonosyladenine (MNXM2096; chebi:57605), C10H10N5O5, charge -1, SMILES NC1=NC=NC2=C1N=CN2[C@@H]1O[C@H](C(=O)[O-])[C@@H](O)[C@H]1O
- H2O2 (MNXM732620; chebi:16240), H2O2, charge 0, SMILES [H]OO[H]

The same reaction in each source database:
- KEGG: Adenosine + 2 Oxygen + H2O <=> 9-Riburonosyladenine + 2 Hydrogen peroxide
- MetaCyc: adenosine + 2 dioxygen + H2O => adenin-9-yl riburonosate + 2 hydrogen peroxide + H+
- Rhea: adenosine + 2 O2 + H2O = 9-riburonosyladenine + 2 H2O2 + H(+)
- ModelSEED: H2O + 2 O2 + Adenosine = 2 H2O2 + H+ + 9-Riburonosyladenine

Names: nucleoside:oxygen 5'-oxidoreductase (H2O2-forming); Nucleoside:oxygen 5'-oxidoreductase (H2O2-forming); R05695; nucleoside oxidase (H2O2-forming)
EC numbers: 1.1.3.39 (nucleoside oxidase (H2O2-forming))
Source identifiers: KEGG R05695, MetaCyc 1.1.3.39-RXN, Rhea 15489, ModelSEED rxn11659
MetaNetX MNXR149277
